MPI (Homo sapiens): relations recorded in HumanCyc
Pathway Commons derived these pairs by rule from the database's reactions. Any PMIDs belong to those reactions, and may not test the pair.

MPI catalyses a step that follows the step catalysed by FBP1 [PMID 3080572, 8307007, 8387495, 9382095, 9525984, 9585601 and 4 more]; FBP2 [PMID 3080572, 8307007, 9382095, 9525984, 9585601, 9678974 and 3 more]; GNPDA1 [PMID 3080572, 8307007, 9438414, 9525984, 9585601, 9714720 and 5 more]; GNPDA2 [PMID 3080572, 8307007, 9438414, 9525984, 9585601, 9714720 and 5 more]; HKDC1; MAN2B1; PFKFB1 [PMID 3080572, 7574501, 8119488, 8307007, 9525984, 9585601 and 11 more]; PFKFB2 [PMID 11069105]; PFKFB3 [PMID 17499765]; PFKFB4 [PMID 8830046]; TALDO1 [PMID 3080572, 8300619, 8307007, 9525984, 9585601, 10869557 and 4 more]; TIGAR [PMID 3080572, 7574501, 8119488, 8307007, 9525984, 9585601 and 10 more]; TKT [PMID 3080572, 8307007, 8419340, 9357955, 9525984, 9585601 and 3 more]; TKTL1; TKTL2.
MPI catalyses a step that precedes the step catalysed by GFPT1 [PMID 1460020, 10198162, 11842094]; GFPT2 [PMID 1460020, 10198162, 11842094]; GNPDA1; GNPDA2; PFKFB1 [PMID 12379646]; PFKFB2 [PMID 11069105]; PFKFB3 [PMID 17499765]; PFKFB4 [PMID 8830046]; PFKL [PMID 22923583]; PFKM [PMID 4241008]; PFKP [PMID 4241008].